Network: MDM2-p21-Cell cycle G1/S
KEGG network element N00496, Homo sapiens
Type: Reference

## Definition
CDKN2A -| MDM2 -| TP53 => CDKN1A -| (CDK2+CCNE) -> RB1 // E2F

## Steps
Step 1: CDKN2A inhibits MDM2.
Step 2: MDM2 inhibits TP53.
Step 3: TP53 induces expression of CDKN1A.
Step 4: CDKN1A inhibits (CDK2+CCNE) (CDK2+(CCNE1, CCNE2)).
Step 5: (CDK2+CCNE) acts upstream of RB1.
Step 6: RB1 has lost its interaction with E2F (E2F1, E2F2, E2F3).

## Genes
- CDKN2A; cyclin dependent kinase inhibitor 2A (GeneID 1029)
- MDM2; MDM2 proto-oncogene (GeneID 4193)
- TP53; tumor protein p53 (GeneID 7157)
- CDKN1A; cyclin dependent kinase inhibitor 1A (GeneID 1026)
- CDK2; cyclin dependent kinase 2 (GeneID 1017)
- CCNE1; cyclin E1 (GeneID 898)
- CCNE2; cyclin E2 (GeneID 9134)
- RB1; RB transcriptional corepressor 1 (GeneID 5925)
- E2F1; E2F transcription factor 1 (GeneID 1869)
- E2F2; E2F transcription factor 2 (GeneID 1870)
- E2F3; E2F transcription factor 3 (GeneID 1871)

## Pathways
- Cell cycle (hsa04110)

## References
- Sheppard KE and McArthur GA. The cell-cycle regulator CDK4: an emerging therapeutic target in melanoma. Clin Cancer Res 19:5320-8 (2013) doi:10.1158/1078-0432.CCR-13-0259
- Cholewa BD et al. The role of polo-like kinase 1 in carcinogenesis: cause or consequence? Cancer Res 73:6848-55 (2013) doi:10.1158/0008-5472.CAN-13-2197
